Kinetic measurements of one enzymatic reaction
Mycobacterium tuberculosis: Acyltransferases (EC 2.3.1), pks18 (P9WPF1). Source: A new family of type III polyketide synthases in Mycobacterium tuberculosis (PMID 12941968).
  - forward direction; recombinant; pH 7.5, 30 °C; concentration(Lauroyl-CoA) 5e-07 to 0.0002 M, concentration(unknown compound) 0.6 mg/ml, Km(Lauroyl-CoA) 4.2e-06 M, kcat 0.2323 s^-1, concentration(Malonyl-CoA) 0.0001 M, kcat/Km(Lauroyl-CoA) 5.532e+04 M^-1 s^-1

Reaction: 2 Malonyl-CoA + Lauroyl-CoA <-> 3 Coenzyme A + 2 CO2 + Lauroyl triketide pyrone (SABIO-RK)